Proline degradation
KEGG network element N01622, Homo sapiens
Type: Reference

## Definition
Pro -- PRODH >> ALDH4A1 -> Glu

## Steps
1) Pro (L-Proline) is converted or moved to Glu (L-Glutamate) by PRODH, then ALDH4A1.

## Metabolites
* L-Proline (C00148)
* L-Glutamate (C00025)

## Genes
* PRODH; proline dehydrogenase 1 (GeneID 5625)
* ALDH4A1; aldehyde dehydrogenase 4 family member A1 (GeneID 8659)

## Network maps
* Glycine, serine and arginine metabolism (nt06033)

## Pathways
* Arginine and proline metabolism (hsa00330)

## References
* Mitsubuchi H et al. Inborn errors of proline metabolism. J Nutr 138:2016S-2020S (2008) doi:10.1093/jn/138.10.2016S
